Ribonuc-tri-P-reductases-inactive (cpd28106) in ModelSEED biochemistry

formula C2H4NOR2, charge 1; SMILES *[NH2+]CC(*)=O

Synonyms: an inactive ribonucleoside triphosphate reductase

MetaCyc Ribonuc-tri-P-reductases-inactive

Consumed in:
- S-Adenosyl-L-methionine + Ribonuc-tri-P-reductases-inactive <=> L-Methionine + 5'-Deoxyadenosine + Ribonuc-tri-P-reductases-active (rxn20792, EC 1.97.1.-)
- S-Adenosyl-L-methionine + Reduced-flavodoxins + Ribonuc-tri-P-reductases-inactive <=> L-Methionine + H+ + 5'-Deoxyadenosine + Flavodoxins-Semiquinones + Ribonuc-tri-P-reductases-active (rxn46613)